Enzyme: 3-[(E)-2-isocyanoethenyl]-1H-indole synthase
EC 1.14.20.12
Class: Oxidoreductases > Acting on paired donors, with incorporation or reduction of molecular oxygen > With 2-oxoglutarate as one donor, and the other dehydrogenated
Systematic name: (2S)-3-(1H-indol-3-yl)-2-isocyanopropanoate,2-oxoglutarate:oxygen oxidoreductase (decarboxylating, 3-[(E)-2-isocyanoethenyl]-1H-indole-forming)
Also called: isnB (gene name); L-tryptophan isonitrile desaturase/decarboxylase (3-[(E)-2-isocyanoethenyl]-1H-indole-forming)

Reaction
- (2S)-3-(1H-indol-3-yl)-2-isocyanopropanoate + 2-oxoglutarate + O2 = 3-[(E)-2-isocyanoethenyl]-1H-indole + succinate + 2 CO2 + H2O

Reactions in KEGG
- (2S)-3-(1H-Indol-3-yl)-2-isocyanopropanoate + 2-Oxoglutarate + Oxygen <=> 3-[(E)-2-Isocyanoethenyl]-1H-indole + Succinate + 2 CO2 + H2O (R12083)

Substrates
- (2S)-3-(1H-indol-3-yl)-2-isocyanopropanoate; 2-oxoglutarate; O2

Products
- 3-[(E)-2-isocyanoethenyl]-1H-indole; succinate; CO2; H2O

Comment
- The enzyme has been characterized from an unidentified soil bacterium. It catalyses an Fe2+, 2-oxoglutarate-dependent monooxygenation at C-3, which is followed by decarboxylation and dehydration, resulting in the generation of a trans C-C double bond. cf. EC 1.14.20.11, 3-[(Z)-2-isocyanoethenyl]-1H-indole synthase.

Orthologs
- 3-[(E)-2-isocyanoethenyl]-1H-indole synthase (isnB, K22877)

History
- EC 1.14.20.12 created 2018

References
- Brady SF and Clardy J. Cloning and heterologous expression of isocyanide biosynthetic genes from environmental DNA. Angew Chem Int Ed Engl 44:7063-5 (2005) PMID:16206308
- Chang WC et al. In Vitro Stepwise Reconstitution of Amino Acid Derived Vinyl Isocyanide Biosynthesis: Detection of an Elusive Intermediate. Org Lett 19:1208-1211 (2017) PMID:28212039
